The Geobacter Nanowire Electron Transfer (G-NET) Family (TC 5.B.3)
============================================================

Transporter Classification Database family. Class 5: Transmembrane Electron Carriers; subclass 5.B: Transmembrane 1-electron transfer carriers. Superfamily: Transmembrane One Electron Transfer Cytochrome (TM-Cyt) Superfamily.

Bacteria have the capacity to transfer electrons from cytoplasmic electron donors to extracellular substances. Geobacter and other bacteria from diverse bacterial kingdoms have this capacity. Geobacter utilizes 'nanowires' distantly related to type IV pili (fimbriae) to transfer electrons to iron oxide (Fe2O3; rust) to generate soluble Fe2+ and solid magnetite. The entire pathway of electron transfer has been elucidated (see Lovley, 2006). An electron pair is transferred from NADH to menaquinone, and then single electrons are transferred through the chain to iron oxide via an inner membrane (IM), periplasm, outer membrane (OM) pathway as follows:

NADH → NADHDH (3.D.1.4.1) → Menaquinone → MacA (IM) → PpcA (periplasm)

→ OmcB (a trans OM protein) → OmcE (outer surface of the OM) →

OmcS (outer surface of the OM) → pilin → Fe2O3.

These proteins are all c-type cytochromes (Lovley, 2006). Extracellular reduction of uranium via Geobacter conductive pili provides a protective cellular mechanism (Cologgi et al., 2011).

Shewanella nanowires display a surprising non-linear electrical transport behavior, where the voltage dependence of the conductance reveals peaks indicating discrete energy levels with higher electronic density of states (El Naggar et al., 2008). The molecular constitutes along Shewanella nanowires apparently possess intricate electronic structures that play roles in mediating transport. El-Naggar et al. (2010) have quantitated electrical transport along bacterial nanowires from S. oneidensis and showed that the process is absolutely dependent on two c-type decaheme cytochromes, MtrC and OmcA. Electron transport across bacterial cell envelopes of both Gram-negative and Gram-positive bacteria has been reviewed (Burton et al. 2025).